# Neural progenitor-specific SWI/SNF ATP-dependent chromatin remodeling complex, ARID1B-SMARCA4 variant
Organism: Homo sapiens
Complex Portal accession: CPX-1215
Also called: neural progenitor-specific BAF ATP-dependent chromatin remodeling complex; neural progenitor-specific SWI/SNF ATP-dependent chromatin remodelling complex; neural progenitor-specific Brahma complex; neural progenitor-specific SWI/SNF complex; neural progenitor-specific SWItch/Sucrose Non-Fermentable complex; neural progenitor-specific BAF complex; neural progenitor-specific BRG1-associated factors complex; neural progenitor-specific BRM-associated factors complex; neural progenitor-specific mSWI/SNF complex; npBAF complex

An ATP-dependent chromatin remodeling complex which is recruited to tissue- and lineage-specific promoters and enhancers of target genes and then alters chromatin structure. The precise process is undefined but the complex appears to reduce the superhelicity of the promoter region DNA around nucleosomes and may produce short DNA loops that are detached from the the nucleosomes, enabling access to the promoter region for a range of transcription factors and the pre-initiation complex (PIC). The complex also plays a role in double-strand break and nucleotide excision repair mechanisms and in the decatenation of newly replicated sister chromatids, a requirement for proper chromosome segregation during mitosis. Also targeted to chromatin by phosphatidylinositol-4,5-bisphosphate which promotes the complex binding to actin filaments. The complex additionally interacts with a range of nuclear receptors and the vitamin D receptor (VDR, P11473) via SMARCD subunits. The neural progenitor-specific SWI/SNF complex is critical for self-renewal, maintenance and pluripotency of neural progenitor stem cells by selectively activating or repressing its target genes. In this variant of the complex transcriptional activation is probably driven by the presence of the ARID1B subunit. Removes Polycomb repressive complex 1 and 2 (PRC1 & PRC2) resulting in promoter activation via deubiquitination of H2AK119 and demethylation of H3K27. Activates, among others, transcription of oestrogen-responsive genes, glucocorticoid receptor-dependent genes and genes activating the Notch-signalling pathway. During neural development a switch from a progenitor to a post-mitotic chromatin remodeling mechanism occurs as neurons exit the cell cycle and become committed to their adult state. This process requires a switch of two subunits: ACTL6A is replaced by ACTL6B (O94805) and PHF10 replaced by DPF1 (Q92782) or DPF3 (Q92784) in neuron-specific SWI/SNF complexes. The SWI/SNF complexes have been reported as consisting of 8 to 14 subunits. Although similar in function to the embryonic stem cell-specific SWI/SNF complex the composition of the neural progenitor-specific SWI/SNF complexes is more similar to the standard SWI/SNF complexes. It is likely that the two ATPases, SMARCA2/BRM (CPX-1213) and SMARCA4/BRG1 (this complex) do not co-occur in the same complex. SMARCD1 (BAF60A) and SMARCD3 (BAF60C) also may not co-occur. It is not clear yet if DPF2/BAF45D (Q92785) is a member of the neural progenitor-specific SWI/SNF complex. Mutations in several subunits affect tissue and developmental processes such as nervous system and cardiac development and maintenance of pluripotency resulting in tumorigenesis or the development of intellectual disorders.

Properties: MW approximately 2 MDa. May contain 2 instances of each subunit as calculated total MW for all subunits is approximately 1 MDa. While the complex is recruited to chromatin by lineage-specific transcription factors it also binds directly to the DNA via several of its subunits, such as ARID1B, SMARCB1 and SMARCE1. SMARCE1 also has DNA binding-bending activity.

Gene Ontology: regulation of G1/S transition of mitotic cell cycle (GO:2000045); positive regulation of double-strand break repair (GO:2000781); regulation of nucleotide-excision repair (GO:2000819); npBAF complex (GO:0071564); chromatin remodeling (GO:0006338); double-stranded DNA binding (GO:0003690); ATPase activity (GO:0016887); chromatin (GO:0000785); regulation of mitotic metaphase/anaphase transition (GO:0030071); ATP binding (GO:0005524); DNA binding, bending (GO:0008301); phosphatidylinositol-4,5-bisphosphate binding (GO:0005546); positive regulation of cell differentiation (GO:0045597); regulation of transcription from RNA polymerase II promoter (GO:0006357); regulation of G0 to G1 transition (GO:0070316); ATPase-dependent chromatin remodeler activity (GO:0140658)

Components:
1. ACTL6A (Actin-like protein 6A, UniProt O96019)
2. SMARCA4 (SWI/SNF-related matrix-associated actin-dependent regulator of chromatin subfamily A member 4, UniProt P51532)
3. ACTB (Actin, cytoplasmic 1, UniProt P60709)
4. SMARCB1 (SWI/SNF-related matrix-associated actin-dependent regulator of chromatin subfamily B member 1, UniProt Q12824)
5. SMARCD3 (SWI/SNF-related matrix-associated actin-dependent regulator of chromatin subfamily D member 3, UniProt Q6STE5)
6. ARID1B (AT-rich interactive domain-containing protein 1B, UniProt Q8NFD5)
7. SMARCC2 (SWI/SNF complex subunit SMARCC2, UniProt Q8TAQ2)
8. PHF10 (PHD finger protein 10, UniProt Q8WUB8)
9. SMARCC1 (SWI/SNF complex subunit SMARCC1, UniProt Q92922)
10. SMARCE1 (SWI/SNF-related matrix-associated actin-dependent regulator of chromatin subfamily E member 1, UniProt Q969G3)
11. SMARCD1 (SWI/SNF-related matrix-associated actin-dependent regulator of chromatin subfamily D member 1, UniProt Q96GM5)

Disease: Coffin-Siris syndrome (CSS) [MONDO:0015452]: a rare congenital multi-systemic genetic disorder characterized by aplasia or hypoplasia of the distal phalanx or nail of the fifth digit, developmental delay, intellectual disability, coarse facial features, and other variable clinical manifestations.; Intellectual disability-sparse hair-brachydactyly syndrome [MONDO:0011053]: a very rare condition of unknown etiology consisting of short stature, hypotrichosis, brachydactyly with cone-shaped epiphyses, epilepsy and severe mental delay. After the initial delineation of this syndrome by Nicolaides and Baraitser in 1993, only five more patients were published in the literature up to now.; Cancer [MONDO:0004992]: a variety of mutations in several subunits can cause a wide range of cancers. Mutations in the BGM homologue BRG1 (P51532) are particularly linked to tumorigenesis.
EC: 3.6.4
PDB structures: 5gjk
Evidence: biological system reconstruction evidence based on inference from background scientific knowledge used in manual assertion (ECO:0005547)
References: PMID 11790558, PMID 18809673, PMID 23644491, PMID 11073988, PMID 9843504, PMID 28408647, PMID 10884406, PMID 9845365, PMID 12620226, PMID 28695822